Propiolactone (USAN/INN)
KEGG drug D05630
Also called: Betaprone (TN)

[Properties]
Formula: C3H4O2
Exact mass: 72.0211
Mol weight: 72.06

[Efficacy]
Disinfectant

[Comment]
Same as: C19297

[Cross-references]
CAS: 57-57-8
PubChem: 47207292
ChEBI: 49073
LigandBox: D05630
NIKKAJI: J2.327B
